MNXR206302: reaction in the MetaNetX namespace

Reaction: 2-Linoleoylglycerophosphoethanolamine (MNXM1560721) [side 1] = 2-Linoleoylglycerophosphoethanolamine (MNXM1560721) [side 2]
Mass and charge balanced. Transport between compartments.

The same reaction in each source database:
- VMH PE2LINL_HSt1e: 2-Linoleoylglycerophosphoethanolamine [extracellular] => 2-Linoleoylglycerophosphoethanolamine [cytosol]
